2-acetylamino-3-(4-(2-acetylamino-2-carboxyethylsulfanylthiocarbonylamino)phenylthiocarbamoylsulfanyl)propionic acid
Homo sapiens, Comparative Toxicogenomics Database, MeSH C539612

2-acetylamino-3-(4-(2-acetylamino-2-carboxyethylsulfanylthiocarbonylamino)phenylthiocarbamoylsulfanyl)propionic acid results in increased oxidation of protein:
- PRDX1, PRDX2, PRDX3 (PMID 28461233)

2-acetylamino-3-(4-(2-acetylamino-2-carboxyethylsulfanylthiocarbonylamino)phenylthiocarbamoylsulfanyl)propionic acid results in decreased activity of protein:
- GSR (PMID 28461233)

Effects on cell and tissue processes:
- 2-acetylamino-3-(4-(2-acetylamino-2-carboxyethylsulfanylthiocarbonylamino)phenylthiocarbamoylsulfanyl)propionic acid results in decreased positive regulation of cell population proliferation, in Neuroglia, Cell Line, Tumor (PMID 28461233)
- 2-acetylamino-3-(4-(2-acetylamino-2-carboxyethylsulfanylthiocarbonylamino)phenylthiocarbamoylsulfanyl)propionic acid results in decreased positive regulation of mitochondrial ATP synthesis coupled electron transport, in Neuroglia, Cell Line, Tumor (PMID 28461233)
- 2-acetylamino-3-(4-(2-acetylamino-2-carboxyethylsulfanylthiocarbonylamino)phenylthiocarbamoylsulfanyl)propionic acid results in decreased positive regulation of mitochondrial membrane potential, in Neuroglia, Cell Line, Tumor (PMID 28461233)
- 2-acetylamino-3-(4-(2-acetylamino-2-carboxyethylsulfanylthiocarbonylamino)phenylthiocarbamoylsulfanyl)propionic acid results in decreased xenobiotic catabolic process, in Neuroglia, Cell Line, Tumor (PMID 28461233)
- [2-acetylamino-3-(4-(2-acetylamino-2-carboxyethylsulfanylthiocarbonylamino)phenylthiocarbamoylsulfanyl)propionic acid results in decreased xenobiotic catabolic process] which results in decreased metabolism of and results in increased susceptibility to cumene hydroperoxide, in Neuroglia, Cell Line, Tumor (PMID 28461233)
